Members of one enzyme class:

- dTDP-4-amino-4,6-dideoxy-D-galactose acyltransferase. dTDP-4-amino-4,6-dideoxy-alpha-D-galactose + acetyl-CoA = dTDP-4-acetamido-4,6-dideoxy-alpha-D-galactose + CoA + H(+)
- bisdemethoxycurcumin synthase. 2 4-coumaroyl-CoA + malonyl-CoA + H2O + H(+) = bisdemethoxycurcumin + 2 CO2 + 3 CoA
- benzalacetone synthase. 4-coumaroyl-CoA + malonyl-CoA + H2O + H(+) = 4-hydroxybenzalacetone + 2 CO2 + 2 CoA
- cyanidin 3-O-(6-O-glucosyl-2-O-xylosylgalactoside) 6'''-O-hydroxycinnamoyltransferase. cyanidin 3-O-(6-O-glucosyl-2-O-xylosylgalactoside) betaine + 1-O-[(E)-4-coumaroyl]-beta-D-glucose = cyanidin 3-O-[6-O-(6-O-4-hydroxycinnamoyl-beta-D-glucosyl)-2-O-beta-D-xylosyl-beta-D-galactoside] + beta-D-glucose + H(+)
- pelargonidin 3-O-(6-caffeoylglucoside) 5-O-(6-O-malonylglucoside) 4'''-malonyltransferase. 4'''-demalonylsalvianin + malonyl-CoA = salvianin + CoA
- anthocyanidin 3-O-glucoside 6''-O-acyltransferase. an anthocyanidin 3-O-beta-D-glucoside + (E)-4-coumaroyl-CoA = an anthocyanidin 3-O-[6-O-(4-hydroxycinnamoyl)-beta-D-glucoside] + CoA + H(+)
- 5,7-dihydroxy-2-methylchromone synthase. 5 malonyl-CoA + 4 H(+) = 5,7-dihydroxy-2-methyl-4H-chromen-4-one + 5 CO2 + 5 CoA + H2O
- curcumin synthase. (E)-feruloylacetyl-CoA + (E)-feruloyl-CoA + H2O = curcumin + CO2 + 2 CoA
- phenylpropanoylacetyl-CoA synthase. (1) (E)-feruloyl-CoA + malonyl-CoA + H(+) = (E)-feruloylacetyl-CoA + CO2 + CoA. (2) 4-coumaroyl-CoA + malonyl-CoA + H(+) = (4-coumaroyl)acetyl-CoA + CO2 + CoA
- demethoxycurcumin synthase. (1) (E)-feruloylacetyl-CoA + (E)-4-coumaroyl-CoA + H2O = demethoxycurcumin + CO2 + 2 CoA. (2) (4-coumaroyl)acetyl-CoA + 4-coumaroyl-CoA + H2O = bisdemethoxycurcumin + CO2 + 2 CoA
- 2,4,6-trihydroxybenzophenone synthase. benzoyl-CoA + 3 malonyl-CoA + 2 H(+) = 2,4,6-trihydroxybenzophenone + 3 CO2 + 4 CoA
- noranthrone synthase. hexanoyl-[ACP] + 7 malonyl-CoA + 6 H(+) = noranthrone + holo-[ACP] + 7 CO2 + 7 CoA + 2 H2O
- phosphate propanoyltransferase. propanoyl-CoA + phosphate = propanoyl phosphate + CoA
- 3-oxo-5,6-didehydrosuberyl-CoA thiolase. 2,3-didehydroadipoyl-CoA + acetyl-CoA = 3-oxo-5,6-didehydrosuberyl-CoA + CoA
- acetyl-CoA-benzylalcohol acetyltransferase. (1) benzyl alcohol + acetyl-CoA = benzyl acetate + CoA. (2) (E)-cinnamyl alcohol + acetyl-CoA = (E)-cinnamyl acetate + CoA
- protein S-acyltransferase. L-cysteinyl-[protein] + hexadecanoyl-CoA = S-hexadecanoyl-L-cysteinyl-[protein] + CoA
- carboxymethylproline synthase. (S)-1-pyrroline-5-carboxylate + malonyl-CoA + H2O + H(+) = (2S,5S)-5-carboxymethylproline + CO2 + CoA
- GDP-perosamine N-acetyltransferase. GDP-alpha-D-perosamine + acetyl-CoA = GDP-N-acetyl-alpha-D-perosamine + CoA + H(+)
- isovaleryl-homoserine lactone synthase. 3-methylbutanoyl-CoA + S-adenosyl-L-methionine = N-isovaleryl-L-homoserine lactone + S-methyl-5'-thioadenosine + CoA + H(+)
- 4-coumaroyl-homoserine lactone synthase. 4-coumaroyl-CoA + S-adenosyl-L-methionine = N-(4-coumaroyl)-L-homoserine lactone + S-methyl-5'-thioadenosine + CoA + H(+)
- 2-heptyl-4(1H)-quinolone synthase. (2-aminobenzoyl)acetate + octanoyl-CoA + H(+) = 2-heptyl-4(1H)-quinolone + CO2 + CoA + H2O
- tRNA(Phe) {7-[3-amino-3-(methoxycarbonyl)propyl]wyosine(37)-N}-methoxycarbonyltransferase. 7-[(3S)-(3-amino-3-methoxycarbonyl)propyl]wyosine(37) in tRNA(Phe) + S-adenosyl-L-methionine + CO2 = wybutosine(37) in tRNA(Phe) + S-adenosyl-L-homocysteine + 2 H(+)
- methanol O-anthraniloyltransferase. anthraniloyl-CoA + methanol = O-methyl anthranilate + CoA
- 1,3,6,8-tetrahydroxynaphthalene synthase. 5 malonyl-CoA + 5 H(+) = naphthalene-1,3,6,8-tetrol + 5 CO2 + 5 CoA + H2O
- N(6)-L-threonylcarbamoyladenine synthase. L-threonylcarbamoyladenylate + adenosine(37) in tRNA = N(6)-L-threonylcarbamoyladenosine(37) in tRNA + AMP + H(+)
- tetracenomycin F2 synthase. 10 malonyl-CoA + 8 H(+) = tetracenomycin F2 + 10 CO2 + 10 CoA + 2 H2O
- 5-methylnaphthoic acid synthase. 5 malonyl-CoA + acetyl-CoA + 3 NADPH + 7 H(+) = 5-methyl-1-naphthoate + 5 CO2 + 3 NADP(+) + 6 CoA + 4 H2O
- neocarzinostatin naphthoate synthase. 5 malonyl-CoA + acetyl-CoA + 2 NADPH + 6 H(+) = 2-hydroxy-5-methyl-1-naphthoate + 5 CO2 + 2 NADP(+) + 6 CoA + 3 H2O
- monacolin J acid methylbutanoate transferase. monacolin J carboxylate + (S)-2-methylbutanoyl-[2-methylbutanoate polyketide synthase] = lovastatin carboxylate + holo-[2-methylbutanoate polyketide synthase]
- 10-deoxymethynolide syntase. 5 (S)-methylmalonyl-CoA + malonyl-CoA + 5 NADPH + 11 H(+) = 10-deoxymethynolide + 6 CO2 + 5 NADP(+) + 6 CoA + 2 H2O
- narbonolide synthase. 6 (S)-methylmalonyl-CoA + malonyl-CoA + 5 NADPH + 12 H(+) = narbonolide + 7 CO2 + 5 NADP(+) + 7 CoA + 2 H2O
- Kdo2-lipid IVA acyltransferase. an alpha-Kdo-(2->4)-alpha-Kdo-(2->6)-lipid IVA + a fatty acyl-[ACP] = an alpha-Kdo-(2->4)-alpha-Kdo-(2->6)-(acyl)-lipid IVA + holo-[ACP]
- Kdo2-lipid IVA palmitoleoyltransferase. (9Z)-hexadecenoyl-[ACP] + alpha-Kdo-(2->4)-alpha-Kdo-(2->6)-lipid IVA (E. coli) = (9Z)-hexadecenoyl-(Kdo)2-lipid IVA (E. coli) + holo-[ACP]
- acyl-Kdo2-lipid IVA acyltransferase. an alpha-Kdo-(2->4)-alpha-Kdo-(2->6)-(acyl)-lipid IVA + a fatty acyl-[ACP] = an alpha-Kdo-(2->4)-alpha-Kdo-(2->6)-lipid A + holo-[ACP]
- 2-methylbutanoate polyketide synthase. holo-[2-methylbutanoate polyketide synthase] + 2 malonyl-CoA + S-adenosyl-L-methionine + 2 NADPH + 3 H(+) = (S)-2-methylbutanoyl-[2-methylbutanoate polyketide synthase] + S-adenosyl-L-homocysteine + 2 CO2 + 2 NADP(+) + 2 CoA + H2O
- 3-hydroxy-5-phosphooxypentane-2,4-dione thiolase. dihydroxyacetone phosphate + acetyl-CoA = 3-hydroxy-2,4-dioxopentyl phosphate + CoA
- 3,5-dihydroxyphenylacetyl-CoA synthase. 4 malonyl-CoA + 4 H(+) = (3,5-dihydroxyphenyl)acetyl-CoA + 4 CO2 + 3 CoA + H2O
- (5S)-5-amino-3-oxohexanoate:acetyl-CoA ethylamine transferase. (5S)-5-amino-3-oxohexanoate + acetyl-CoA = (3S)-3-aminobutanoyl-CoA + acetoacetate
- spermidine disinapoyl transferase. 2 (E)-sinapoyl-CoA + spermidine = N(1),N(8)-bis[(E)-sinapoyl]-spermidine + 2 CoA + 2 H(+)
- spermidine dicoumaroyl transferase. 2 (E)-4-coumaroyl-CoA + spermidine = N(1),N(8)-bis(coumaroyl)-spermidine + 2 CoA + 2 H(+)
- [Wnt protein] O-palmitoleoyl transferase. [Wnt protein]-L-serine + (9Z)-hexadecenoyl-CoA = [Wnt protein]-O-(9Z)-hexadecenoyl-L-serine + CoA
- lipid IVA palmitoyltransferase. (1) lipid A (E. coli) + a 1-hexadecanoyl-2-acyl-sn-glycero-3-phosphocholine = hepta-acyl lipid A (E. coli) + a 2-acyl-sn-glycero-3-phosphocholine. (2) lipid IIA + a 1-hexadecanoyl-2-acyl-sn-glycero-3-phosphocholine = lipid IIB + a 2-acyl-sn-glycero-3-phosphocholine. (3) lipid IVA (E. coli) + a 1-hexadecanoyl-2-acyl-sn-glycero-3-phosphocholine = lipid IVB (E. coli) + a 2-acyl-sn-glycero-3-phosphocholine
- mycolipanoate synthase. holo-[mycolipanoate synthase] + a long-chain fatty acyl-CoA + 3 (S)-methylmalonyl-CoA + 6 NADPH + 9 H(+) = long-chain mycolipanoyl-[mycolipanoate synthase] + 3 CO2 + 6 NADP(+) + 4 CoA + 3 H2O
- phloroglucinol synthase. 3 malonyl-CoA + 3 H(+) = 1,3,5-trihydroxybenzene + 3 CO2 + 3 CoA
- N-terminal methionine N(alpha)-acetyltransferase NatB. (1) N-terminal L-methionyl-L-asparaginyl-[protein] + acetyl-CoA = N-terminal N(alpha)-acetyl-L-methionyl-L-asparaginyl-[protein] + CoA + H(+). (2) N-terminal L-methionyl-L-glutaminyl-[protein] + acetyl-CoA = N-terminal N(alpha)-acetyl-L-methionyl-L-glutaminyl-[protein] + CoA + H(+). (3) N-terminal L-methionyl-L-aspartyl-[protein] + acetyl-CoA = N-terminal N(alpha)-acetyl-L-methionyl-L-aspartyl-[protein] + CoA + H(+). (4) N-terminal L-methionyl-L-glutamyl-[protein] + acetyl-CoA = N-terminal N(alpha)-acetyl-L-methionyl-L-glutamyl-[protein] + CoA + H(+)
- N-terminal amino-acid N(alpha)-acetyltransferase NatA. (1) N-terminal glycyl-[protein] + acetyl-CoA = N-terminal N(alpha)-acetylglycyl-[protein] + CoA + H(+). (2) N-terminal L-alanyl-[protein] + acetyl-CoA = N-terminal N(alpha)-acetyl-L-alanyl-[protein] + CoA + H(+). (3) N-terminal L-seryl-[protein] + acetyl-CoA = N-terminal N(alpha)-acetyl-L-seryl-[protein] + CoA + H(+). (4) N-terminal L-valyl-[protein] + acetyl-CoA = N-terminal N(alpha)-acetyl-L-valyl-[protein] + CoA + H(+). (5) N-terminal L-cysteinyl-[protein] + acetyl-CoA = N-terminal N(alpha)-acetyl-L-cysteinyl-[protein] + CoA + H(+). (6) N-terminal L-threonyl-[protein] + acetyl-CoA = N-terminal N(alpha)-acetyl-L-threonyl-[protein] + CoA + H(+)
- N-terminal methionine N(alpha)-acetyltransferase NatC. (1) N-terminal L-methionyl-L-leucyl-[protein] + acetyl-CoA = N-terminal N(alpha)-acetyl-L-methionyl-L-leucyl-[protein] + CoA + H(+). (2) N-terminal L-methionyl-L-isoleucyl-[protein] + acetyl-CoA = N-terminal N(alpha)-acetyl-L-methionyl-L-isoleucyl-[protein] + CoA + H(+). (3) N-terminal L-methionyl-L-phenylalanyl-[protein] + acetyl-CoA = N-terminal N(alpha)-acetyl-L-methionyl-L-phenylalanyl-[protein] + CoA + H(+). (4) N-terminal L-methionyl-L-tryptophyl-[protein] + acetyl-CoA = N-terminal N(alpha)-acetyl-L-methionyl-L-tryptophyl-[protein] + CoA + H(+). (5) N-terminal L-methionyl-L-tyrosyl-[protein] + acetyl-CoA = N-terminal N(alpha)-acetyl-L-methionyl-L-tyrosyl-[protein] + CoA + H(+)
- N-terminal L-serine N(alpha)-acetyltransferase NatD. (1) N-terminal L-seryl-[histone H4] + acetyl-CoA = N-terminal N(alpha)-acetyl-L-seryl-[histone H4] + CoA + H(+). (2) N-terminal L-seryl-[histone H2A] + acetyl-CoA = N-terminal N(alpha)-acetyl-L-seryl-[histone H2A] + CoA + H(+)
- N-terminal methionine N(alpha)-acetyltransferase NatE. (1) N-terminal L-methionyl-L-alanyl-[protein] + acetyl-CoA = N-terminal N(alpha)-acetyl-L-methionyl-L-alanyl-[protein] + CoA + H(+). (2) N-terminal L-methionyl-L-seryl-[protein] + acetyl-CoA = N-terminal N(alpha)-acetyl-L-methionyl-L-seryl-[protein] + CoA + H(+). (3) N-terminal L-methionyl-L-valyl-[protein] + acetyl-CoA = N-terminal N(alpha)-acetyl-L-methionyl-L-valyl-[protein] + CoA + H(+). (4) N-terminal L-methionyl-L-threonyl-[protein] + acetyl-CoA = N-terminal N(alpha)-acetyl-L-methionyl-L-threonyl-[protein] + CoA + H(+). (5) N-terminal L-methionyl-L-lysyl-[protein] + acetyl-CoA = N-terminal N(alpha)-acetyl-L-methionyl-L-lysyl-[protein] + CoA + H(+). (6) N-terminal L-methionyl-L-leucyl-[protein] + acetyl-CoA = N-terminal N(alpha)-acetyl-L-methionyl-L-leucyl-[protein] + CoA + H(+). (7) N-terminal L-methionyl-L-phenylalanyl-[protein] + acetyl-CoA = N-terminal N(alpha)-acetyl-L-methionyl-L-phenylalanyl-[protein] + CoA + H(+). (8) N-terminal L-methionyl-L-tyrosyl-[protein] + acetyl-CoA = N-terminal N(alpha)-acetyl-L-methionyl-L-tyrosyl-[protein] + CoA + H(+)
- N-terminal methionine N(alpha)-acetyltransferase NatF. N-terminal L-methionyl-[transmembrane protein] + acetyl-CoA = N-terminal N(alpha)-acetyl-L-methionyl-[transmembrane protein] + CoA + H(+)
- tetracycline polyketide synthase. malonamoyl-[OxyC ACP] + 8 malonyl-CoA + 8 H(+) = 18-carbamoyl-3,5,7,9,11,13,15,17-octaoxooctadecanoyl-[OxyC ACP] + 8 CO2 + 8 CoA
- (4-hydroxyphenyl)alkanoate synthase. (1) 4-hydroxyphenyl-[4-hydroxyphenylalkanoate synthase] + 8 malonyl-CoA + 16 NADPH + 24 H(+) = 17-(4-hydroxyphenyl)heptadecanoyl-[4-hydroxyphenylalkanoate synthase] + 8 CO2 + 16 NADP(+) + 8 CoA + 8 H2O. (2) 4-hydroxyphenyl-[4-hydroxyphenylalkanoate synthase] + 9 malonyl-CoA + 18 NADPH + 27 H(+) = 19-(4-hydroxyphenyl)nonadecanoyl-[4-hydroxyphenylalkanoate synthase] + 9 CO2 + 18 NADP(+) + 9 CoA + 9 H2O
- anthraniloyl-CoA anthraniloyltransferase. anthraniloyl-CoA + malonyl-CoA + H(+) = (2-aminobenzoyl)acetyl-CoA + CO2 + CoA
- 2-amino-4-oxopentanoate thiolase. D-alanine + acetyl-CoA = (2R)-2-amino-4-oxopentanoate + CoA
- beta-lysine N(6)-acetyltransferase. (3S)-3,6-diaminohexanoate + acetyl-CoA = (3S)-6-acetamido-3-aminohexanoate + CoA + H(+)
- phosphatidylinositol dimannoside acyltransferase. (1) a 2,6-O-bis(alpha-D-mannopyranosyl)-1-phosphatidyl-1D-myo-inositol + an acyl-CoA = a 2-O-(alpha-D-mannosyl)-6-O-(6-O-acyl-alpha-D-mannosyl)-1-phosphatidyl-1D-myo-inositol + CoA. (2) a 1,2-diacyl-sn-glycero-3-phospho-[alpha-D-mannopyranosyl-(1<->6)-D-myo-inositol] + an acyl-CoA = a 1,2-diacyl-sn-glycero-3-phospho-[alpha-D-6-acyl-mannopyranosyl-(1<->6)-D-myo-inositol] + CoA
- [ribosomal protein bS18]-alanine N-acetyltransferase. N-terminal L-alanyl-[ribosomal protein bS18] + acetyl-CoA = N-terminal N(alpha)-acetyl-L-alanyl-[ribosomal protein bS18] + CoA + H(+)
- [ribosomal protein uS5]-alanine N-acetyltransferase. N-terminal L-alanyl-[ribosomal protein uS5] + acetyl-CoA = N-terminal N(alpha)-acetyl-L-alanyl-[ribosomal protein uS5] + CoA + H(+)
- ethanol O-acetyltransferase. ethanol + acetyl-CoA = ethyl acetate + CoA
- apolipoprotein N-acyltransferase. N-terminal S-1,2-diacyl-sn-glyceryl-L-cysteinyl-[lipoprotein] + a glycerophospholipid = N-acyl-S-1,2-diacyl-sn-glyceryl-L-cysteinyl-[lipoprotein] + a 2-acyl-sn-glycero-3-phospholipid + H(+)
- lyso-ornithine lipid O-acyltransferase. a lyso-ornithine lipid + a fatty acyl-[ACP] = an N(2)-[(3R)-3-(acyloxy)acyl]-L-ornithine lipid + holo-[ACP]
- L-glutamate-5-semialdehyde N-acetyltransferase. L-glutamate 5-semialdehyde + acetyl-CoA = N-acetyl-L-glutamate 5-semialdehyde + CoA + H(+)
- 2-acetylphloroglucinol acetyltransferase. 2 2-acetylphloroglucinol = 2,4-diacetylphloroglucinol + 1,3,5-trihydroxybenzene + H(+)
- diglucosylglycerate octanoyltransferase. (2R)-2-O-[alpha-D-glucopyranosyl-(1->6)-alpha-D-glucopyranosyl]-glycerate + octanoyl-CoA = (2R)-2-O-[6-O-octanoyl-alpha-D-glucopyranosyl-(1->6)-alpha-D-glucopyranosyl]-glycerate + CoA
- phosphate acyltransferase. a fatty acyl-[ACP] + phosphate = an acyl phosphate + holo-[ACP]
- acyl phosphate:glycerol-3-phosphate acyltransferase. an acyl phosphate + sn-glycerol 3-phosphate = a 1-acyl-sn-glycero-3-phosphate + phosphate
- galactosamine-1-phosphate N-acetyltransferase. alpha-D-galactosamine 1-phosphate + acetyl-CoA = N-acetyl-alpha-D-galactosamine 1-phosphate + CoA + H(+)
- phosphorylated butenolide synthase. a medium-chain 3-oxoacyl-[ACP] + dihydroxyacetone phosphate = a (4-alkanoyl-5-oxo-2,5-dihydrofuran-3-yl)methyl phosphate + holo-[ACP] + H2O
- mycolipenoyl-CoA--2-(long-chain-fatty acyl)-trehalose mycolipenoyltransferase. a mycolipenoyl-CoA + a 2-O-(long-chain fatty acyl)-alpha,alpha-trehalose = a 2-O-(long-chain fatty acyl)-3-O-mycolipenoyl-trehalose + CoA
- long-chain-acyl-CoA--trehalose acyltransferase. a long-chain fatty acyl-CoA + alpha,alpha-trehalose = a 2-O-(long-chain fatty acyl)-alpha,alpha-trehalose + CoA
- (aminoalkyl)phosphonate N-acetyltransferase. aminomethylphosphonate + acetyl-CoA = 2-N-acetamidomethylphosphonate + CoA
- coelimycin P1 polyketide synthase. 6 malonyl-CoA + NADH + 5 NADPH + 12 H(+) = (2E,5S,6E,8E,10E)-5-hydroxydodeca-2,6,8,10-tetraenal + 6 CO2 + NAD(+) + 5 NADP(+) + 6 CoA + 4 H2O
- phenolphthiocerol/phthiocerol/phthiodiolone dimycocerosyl transferase. (1) 2 a mycocerosyl-[mycocerosic acid synthase] + a phthiocerol = a dimycocerosyl phthiocerol + 2 holo-[mycocerosic acid synthase]. (2) 2 a mycocerosyl-[mycocerosic acid synthase] + a phthiodiolone = a dimycocerosyl phthiodiolone + 2 holo-[mycocerosic acid synthase]. (3) 2 a mycocerosyl-[mycocerosic acid synthase] + a phenolphthiocerol = a dimycocerosyl phenolphthiocerol + 2 holo-[mycocerosic acid synthase]
- 2'-acyl-2-O-sulfo-trehalose (hydroxy)phthioceranyltransferase. a (hydroxy)phthioceranyl-[(hydroxy)phthioceranic acid synthase] + 2'-palmitoyl/stearoyl-2-O-sulfo-alpha,alpha-trehalose = a 3'-(hydroxy)phthioceranyl-2'-palmitoyl/stearoyl-2-O-sulfo-alpha,alpha-trehalose + holo-[(hydroxy)phthioceranic acid synthase]
- 3'-(hydroxy)phthioceranyl-2'-palmitoyl(stearoyl)-2-O-sulfo-trehalose (hydroxy)phthioceranyltransferase. 3 3'-(hydroxy)phthioceranyl-2'-palmitoyl(stearoyl)-2-O-sulfo-alpha,alpha-trehalose = 3,6,6'-tris-(hydroxy)phthioceranyl-2-palmitoyl(stearoyl)-2'-sulfo-alpha-alpha-trehalose + 2 2'-palmitoyl/stearoyl-2-O-sulfo-alpha,alpha-trehalose
- (13S,14R)-1,13-dihydroxy-N-methylcanadine 13-O-acetyltransferase. (13S,14R)-1,13-dihydroxy-N-methylcanadine + acetyl-CoA = (13S,14R)-13-O-acetyl-1-hydroxy-N-methylcanadine + CoA
- protein acetyllysine N-acetyltransferase. N(6)-acetyl-L-lysyl-[protein] + NAD(+) + H2O = 2''-O-acetyl-ADP-D-ribose + nicotinamide + L-lysyl-[protein]
- phthioceranic/hydroxyphthioceranic acid synthase. (1) hexadecanoyl-[(hydroxy)phthioceranic acid synthase] + 8 (S)-methylmalonyl-CoA + 16 NADPH + 24 H(+) = C40-phthioceranyl-[(hydroxy)phthioceranic acid synthase] + 8 CO2 + 16 NADP(+) + 8 CoA + 8 H2O. (2) hexadecanoyl-[(hydroxy)phthioceranic acid synthase] + 7 (S)-methylmalonyl-CoA + 14 NADPH + 21 H(+) = C37-phthioceranyl-[(hydroxy)phthioceranic acid synthase] + 7 CO2 + 14 NADP(+) + 7 CoA + 7 H2O
- 2-O-sulfo trehalose long-chain-acyltransferase. (1) 2-O-sulfo-alpha,alpha-trehalose + octadecanoyl-CoA = 2-O-sulfo-2'-O-octadecanoyl-alpha,alpha-trehalose + CoA. (2) 2-O-sulfo-alpha,alpha-trehalose + hexadecanoyl-CoA = 2-O-sulfo-2'-O-hexadecanoyl-alpha,alpha-trehalose + CoA
- aureothin polyketide synthase system. 4-nitrobenzoyl-CoA + 4 (S)-methylmalonyl-CoA + malonyl-CoA + 4 NADPH + 8 H(+) = demethylluteothin + 5 CO2 + 4 NADP(+) + 6 CoA + 3 H2O
- spectinabilin polyketide synthase system. 4-nitrobenzoyl-CoA + 6 (S)-methylmalonyl-CoA + malonyl-CoA + 6 NADPH + 12 H(+) = demethyldeoxyspectinabilin + 7 CO2 + 6 NADP(+) + 8 CoA + 5 H2O
- sphingoid base N-palmitoyltransferase. a sphingoid base + hexadecanoyl-CoA = an N-hexadecanoyl-sphingoid base + CoA + H(+)
- (phenol)carboxyphthiodiolenone synthase. (1) icosanoyl-[(phenol)carboxyphthiodiolenone synthase] + 2 (S)-methylmalonyl-CoA + 3 malonyl-CoA + 5 NADPH + 10 H(+) = C32-carboxyphthiodiolenone-[(phenol)carboxyphthiodiolenone synthase] + 5 CO2 + 5 NADP(+) + 5 CoA + 2 H2O. (2) docosanoyl-[(phenol)carboxyphthiodiolenone synthase] + 2 (S)-methylmalonyl-CoA + 3 malonyl-CoA + 5 NADPH + 10 H(+) = C34-carboxyphthiodiolenone-[(phenol)carboxyphthiodiolenone synthase] + 5 CO2 + 5 NADP(+) + 5 CoA + 2 H2O. (3) 19-(4-hydroxyphenyl)nonadecanoyl-[(phenol)carboxyphthiodiolenone synthase] + 2 (S)-methylmalonyl-CoA + 3 malonyl-CoA + 5 NADPH + 10 H(+) = C37-(phenol)carboxyphthiodiolenone-[(phenol)carboxyphthiodiolenone synthase] + 5 CO2 + 5 NADP(+) + 5 CoA + 2 H2O. (4) 17-(4-hydroxyphenyl)heptadecanoyl-[(phenol)carboxyphthiodiolenone synthase] + 2 (S)-methylmalonyl-CoA + 3 malonyl-CoA + 5 NADPH + 10 H(+) = C35-(phenol)carboxyphthiodiolenone-[(phenol)carboxyphthiodiolenone synthase] + 5 CO2 + 5 NADP(+) + 5 CoA + 2 H2O
- meromycolic acid 3-oxoacyl-(acyl carrier protein) synthase I. an ultra-long-chain mono-unsaturated fatty acyl-[ACP] + malonyl-[ACP] + H(+) = a 3-oxo-ultra-long-chain mono-unsaturated fatty acyl-[ACP] + holo-[ACP] + CO2
- meromycolic acid 3-oxoacyl-(acyl carrier protein) synthase II. an ultra-long-chain di-unsaturated fatty acyl-[ACP] + malonyl-[ACP] + H(+) = a 3-oxo-ultra-long-chain di-unsaturated fatty acyl-[ACP] + holo-[ACP] + CO2
- mycoketide-CoA synthase. a medium-chain fatty acyl-CoA + 5 (S)-methylmalonyl-CoA + 5 malonyl-CoA + 22 NADPH + 32 H(+) = a mycoketide-CoA + 10 CO2 + 22 NADP(+) + 10 CoA + 11 H2O
- omega-hydroxyceramide transacylase. an N-(omega-hydroxy-ultra-long chain fatty acyl)-sphingoid base + a (9Z,12Z)-octadecadienoyl-containing triacyl-sn-glycerol = an N-[omega-(9Z,12Z-octadecadienoyloxy)-O-ultra-long chain fatty acyl]-sphingoid base + a diacylglycerol
- very-long-chain ceramide synthase. a very long-chain fatty acyl-CoA + a sphingoid base = an N-(very-long-chain fatty acyl)-sphingoid base + CoA + H(+)
- ultra-long-chain ceramide synthase. an ultra-long-chain fatty acyl-CoA + a sphingoid base = an N-(ultra-long-chain-acyl)-sphingoid base + CoA + H(+)
- sphingoid base N-stearoyltransferase. a sphingoid base + octadecanoyl-CoA = an N-octadecanoyl-sphingoid base + CoA + H(+)
- branched-chain beta-ketoacyl-[acyl-carrier-protein] synthase. (1) 3-methylbutanoyl-CoA + malonyl-[ACP] + H(+) = 5-methyl-3-oxohexanoyl-[ACP] + CO2 + CoA. (2) 2-methylpropanoyl-CoA + malonyl-[ACP] + H(+) = 4-methyl-3-oxopentanoyl-[ACP] + CO2 + CoA. (3) (2S)-2-methylbutanoyl-CoA + malonyl-[ACP] + H(+) = (4S)-4-methyl-3-oxohexanoyl-[ACP] + CO2 + CoA
- mycobacterial beta-ketoacyl-[acyl carrier protein] synthase III. malonyl-[ACP] + dodecanoyl-CoA + H(+) = 3-oxotetradecanoyl-[ACP] + CO2 + CoA
- hydroxycinnamoyl-CoA:5-hydroxyanthranilate N-hydroxycinnamoyltransferase. (1) 5-hydroxyanthranilate + (E)-4-coumaroyl-CoA = avenanthramide A + CoA. (2) 5-hydroxyanthranilate + (E)-caffeoyl-CoA = avenanthramide C + CoA
- alpha-L-Rha-(1->2)-alpha-D-Man-(1->2)-alpha-D-Man-(1->3)-alpha-D-Gal-PP-Und 2(IV)-O-acetyltransferase. alpha-L-Rha-(1->2)-alpha-D-Man-(1->2)-alpha-D-Man-(1->3)-alpha-D-Gal-di-trans,octa-cis-undecaprenyl diphosphate + acetyl-CoA = alpha-L-2OAcRha-(1->2)-alpha-D-Man-(1->2)-alpha-D-Man-(1->3)-alpha-D-Gal-di-trans,octa-cis-undecaprenyl diphosphate + CoA
- poly[(R)-3-hydroxyalkanoate] polymerase. [(R)-3-hydroxyalkanoate](n) + a (3R)-3-hydroxyacyl-CoA = [(R)-3-hydroxyalkanoate](n+1) + CoA
- acyl-[acyl-carrier protein]--UDP-2-acetamido-3-amino-2,3-dideoxy-alpha-D-glucopyranose N-acyltransferase. UDP-2-acetamido-3-amino-2,3-dideoxy-alpha-D-glucopyranose + a (3R)-hydroxyacyl-[ACP] = a UDP-2-acetamido-3-{[(3R)-3-hydroxyacyl]amino}-2,3-dideoxy-alpha-D-glucopyranose + holo-[ACP] + H(+)
- acetyl-CoA:lysine N(6)-acetyltransferase. L-lysine + acetyl-CoA = N(6)-acetyl-L-lysine + CoA + H(+)
- 6-diazo-5-oxo-L-norleucine N(alpha)-acetyltranferase. 6-diazo-5-oxo-L-norleucine + acetyl-CoA = N(alpha)-acetyl-6-diazo-5-oxo-L-norleucine + CoA + H(+)
- tubulin N-terminal N-acetyltransferase NAT9. N-terminal L-methionyl-[tubulin] + acetyl-CoA = N-terminal N(alpha)-acetyl-L-methionyl-[tubulin] + CoA + H(+)
- [beta-tubulin]-L-lysine N-acetyltransferase. L-lysyl-[beta-tubulin] + acetyl-CoA = N(6)-acetyl-L-lysyl-[beta-tubulin] + CoA + H(+)
- benzoylsuccinyl-CoA thiolase. (S)-2-benzoylsuccinyl-CoA + CoA = benzoyl-CoA + succinyl-CoA
- tRNA carboxymethyluridine synthase. uridine(34) in tRNA + acetyl-CoA + S-adenosyl-L-methionine + H2O = 5-(carboxymethyl)uridine(34) in tRNA + 5'-deoxyadenosine + L-methionine + CoA + 2 H(+)
- D-glutamate N-acetyltransferase. D-glutamate + acetyl-CoA = N-acetyl-D-glutamate + CoA + H(+)
- NAD-dependent lipoamidase. N(6)-[(R)-lipoyl]-L-lysyl-[protein] + NAD(+) + H2O = 2''-O-lipoyl-ADP-D-ribose + nicotinamide + L-lysyl-[protein]
- phytol O-acyltransferase. phytol + a fatty acyl-CoA = a fatty acid phytyl ester + CoA
- succinyl-CoA:cyclohexane-1-carboxylate CoA transferase. cyclohexane-1-carboxylate + succinyl-CoA = cyclohexane-1-carbonyl-CoA + succinate
- N-hydroxyputrescine acetyltransferase. N-hydroxyputrescine + acetyl-CoA = N(1)-acetyl-N(1)-hydroxyputrescine + CoA
- 3-dehydrocarnitine:acetyl-CoA trimethylamine transferase. 3-dehydrocarnitine + acetyl-CoA = N,N,N-trimethylglycyl-CoA + acetoacetate
- 3-oxoadipate:acetyl-CoA acetyltransferase. 3-oxoadipate + acetyl-CoA = acetoacetate + succinyl-CoA
- 3,5-dioxohexanoate:acetyl-CoA acetone transferase. 3,5-dioxohexanoate + acetyl-CoA = acetoacetyl-CoA + acetoacetate
- taxoid C-13 O-(3-amino-3-phenylpropanoyl)transferase. baccatin III + (3R)-3-amino-3-phenylpropanoyl-CoA = 3'-N-debenzoyl-2'-deoxytaxol + CoA
- 3'-N-debenzoyltaxol N-benzoyltransferase. 3'-N-debenzoyltaxol + benzoyl-CoA = paclitaxel + CoA + H(+)
- akuammiline synthase. rhazimol + acetyl-CoA = akuammiline + CoA + H(+)
- stemmadenine O-acetyltransferase. 15alpha-stemmadenine + acetyl-CoA = O-acetyl-15alpha-stemmadenine + CoA
- chlorogenate caffeoyltransferase. 2 chlorogenate = 3,5-di-O-caffeoyl quinate + L-quinate
- 17,18-epoxy-17-hydroxycur-19-ene N-malonyltransferase. 17,18-epoxy-17-hydroxycur-19-ene + malonyl-CoA = prestrychnine + CoA
- (19E)-17,18-epoxy-17-hydroxycur-19-ene N-acetyltransferase. 17,18-epoxy-17-hydroxycur-19-ene + acetyl-CoA = diaboline + CoA
- long-chain acyl-[ACP]:L-phenylalanine N-acyltransferase. 11-methyldodecanoyl-[ACP] + L-phenylalanine = N-(11-methyldodecanoyl)-L-phenylalanine + holo-[ACP] + H(+)
- branched-chain 2-oxoacid:malonyl-[acyl-carrier protein] acyltransferase. N(6)-[(R)-lipoyl]-L-lysyl-[lipoyl-carrier protein] + 4-methyl-2-oxopentanoate + malonyl-[ACP] + 2 H(+) = 5-methyl-3-oxohexanoyl-[ACP] + N(6)-[(R)-dihydrolipoyl]-L-lysyl-[lipoyl-carrier protein] + 2 CO2
- isonitrile lipopeptide synthase. L-lysyl-[peptidyl-carrier protein] + 2 (3R)-3-isocyanylbutanoyl-[ACP] + 2 NADPH = (2S)-2,6-bis[(3R)-3-isocyanobutanamido]hexan-1-ol + holo-[peptidyl-carrier protein] + 2 holo-[ACP] + 2 NADP(+)
- D-xylulose 5-phosphate:acyl-carrier protein glycolyltransferase system. N(6)-[(R)-lipoyl]-L-lysyl-[lipoyl-carrier protein] + D-xylulose 5-phosphate + holo-[ACP] = glycoloyl-[ACP] + N(6)-[(R)-dihydrolipoyl]-L-lysyl-[lipoyl-carrier protein] + D-glyceraldehyde 3-phosphate
- phenylglycine N-acetyltransferase. L-alpha-phenylglycine + acetyl-CoA = N-acetyl-L-alpha-phenylglycine + CoA + H(+)
- medium-chain-alcohol O-fatty-acyltransferase. a medium-chain primary fatty alcohol + a fatty acyl-CoA = a medium-chain alcohol wax ester + CoA
- 3-oxoglutarate synthase. 2 malonyl-CoA + H2O = 3-oxoglutarate + CO2 + 2 CoA
- cocaine synthase. ecgonine methyl ester + benzoyl-CoA = cocaine + CoA
- 6-hydroxymusizin-2-carbonyl-[acyl-carrier protein] synthase. [acyl-carrier protein] + 7 malonyl-CoA = 7 CoA + 6-hydroxymusizin-2-carbonyl-[acyl-carrier protein] + 7 CO2 + 2 H2O
- atrochrysone-2-carbonyl-[acyl-carrier protein] synthase. holo-[ACP] + 8 malonyl-CoA + 8 H(+) = (3R)-atrochrysone 2-carbonyl-[ACP] + 8 CO2 + 8 CoA + 2 H2O
- Transferred entry: 2.3.1.191 (UDP-3-O-(3-hydroxymyristoyl)glucosamine N-acyltransferase)
- Transferred entry: 2.3.1.274 (phosphate acyltransferase)
- Transferred entry: 2.3.1.275 (acyl phosphate:glycerol-3-phosphate acyltransferase)
- 1-acyl-sn-glycerol-3-phosphate acyltransferase. a fatty acyl-[ACP] + a 1-acyl-sn-glycero-3-phosphate = a 1,2-diacyl-sn-glycero-3-phosphate + holo-[ACP]
- glycerol-3-phosphate acyltransferase (acyl-[acyl-carrier-protein]-transferring). a fatty acyl-[ACP] + sn-glycerol 3-phosphate = a 1-acyl-sn-glycero-3-phosphate + holo-[ACP]
- 1-acylglycerophosphoserine O-acyltransferase. a 1-acyl-sn-glycero-3-phospho-L-serine + an acyl-CoA = a 1,2-diacyl-sn-glycero-3-phospho-L-serine + CoA
- 1-acylglycerophosphoethanolamine O-acyltransferase. a 1-acyl-sn-glycero-3-phosphoethanolamine + an acyl-CoA = a 1,2-diacyl-sn-glycero-3-phosphoethanolamine + CoA
- Transferred entry: 2.3.1.199 (very-long-chain 3-oxoacyl-CoA synthase)
- Transferred entry: 2.3.1.211 (bisdemethoxycurcumin synthase)
- Transferred entry: 2.3.1.222 (phosphate propanoyltransferase)
- Transferred entry: 2.3.1.223 (3-oxo-5,6-didehydrosuberyl-CoA thiolase)
- sinapoyl-beta-D-glucose:anthocyanin sinapoyltransferase. anthocyanin A8 + 1-O-(trans-sinapoyl)-beta-D-glucose = anthocyanin A11 + D-glucose

These make up enzyme class EC 2.3.1.-: Transferases > Acyltransferases > Transferring groups other than amino-acyl groups. (part 2 of 2)
